Automatic matches of the figure's words to Mus musculus gene names (unchecked): Il10, Il6, Ifna

Caption: Schematic drawing depicting FCγ receptor (FCγR)–mediated antibody-mediated enhancement. This response is mediated by the type of nonneutralizing antibodies mounted against infection or vaccination. The immune response to such vaccines is subverted, leading to exacerbated illness. The Fc-region of the antibody binds to FCγR on the immune cells, which subverts the immune response by reducing TH1 cytokines (IL-2, TNF-a, and IFN-γ) and skews TH2 cytokines (IL-10, IL-6, PGE-2, and INF-ά) and inhibits STAT pathway leading to increased viral replication. STAT-A, signal transducer and activator of transcription protein-A; IRF, interferon regulatory factor, INOS, inducible nitric oxide synthase.
Paper: COVID-19 Vaccines: A Race Against Time in the Middle of Death and Devastation!. Mohammad S. Khuroo, et al. J Clin Exp Hepatol. 2020 Nov-Dec;10(6):610-621. PMC7286271, F2
Pathway figure: Schematic drawing depicting FCG receptor (FCGR)–mediated antibody-mediated enhancement
